tRNA-intron endonuclease, archaea type
KEGG ortholog K01170
Symbol: endA
EC: 4.6.1.16

## Functional classification
- KEGG Orthology (KO) > Brite Hierarchies > Protein families: genetic information processing > Transfer RNA biogenesis
- Enzymes > 4. Lyases > 4.6  Phosphorus-oxygen lyases > 4.6.1  Phosphorus-oxygen lyases (only sub-subclass identified to date) > 4.6.1.16  tRNA-intron lyase
- Transfer RNA biogenesis > Prokaryotic type > tRNA spricing factors > tRNA splicing endonucleases

## Cross-references
- COG: COG1676
- GO: 0000213

## References
- Kleman-Leyer K et al. Properties of H. volcanii tRNA intron endonuclease reveal a relationship between the archaeal and eucaryal tRNA intron processing systems. Cell 89:839-47 (1997) PMID:9200602
- Bujnicki JM and Rychlewski L. Prediction of a common fold for all four subunits of the yeast tRNA splicing endonuclease: implications for the evolution of the EndA/Sen family. FEBS Lett 486:328-9 (2000) doi:10.1016/S0014-5793(00)02322-X
